ISY1 (ISY1 splicing factor homolog (S. cerevisiae))
Signalling relations curated in SPIKE. Organism: Homo sapiens.

Upstream: ATM regulates (effect not stated) ISY1 by phosphorylation [Matsuoka 2007, PMID 17525332]